MNXR163445: GDP-alpha-D-mannose:2-O-(6-O-acyl-alpha-D-mannosyl)-1-phosphatidyl-1D-myo-inositol 6-alpha-D-mannosyltransferase (configuration-retaining)

Reaction: GDP + H(+) + 2-O-(6-O-Acyl-alpha-D-mannosyl)-6-O-alpha-D-mannosyl-1-phosphatidyl-1D-myo-inositol = GDP-alpha-D-mannose + 2-O-(6-O-Acyl-alpha-D-mannosyl)-1-phosphatidyl-1D-myo-inositol
Mass and charge balanced.
EC numbers: 2.4.1.346 (phosphatidyl-myo-inositol dimannoside synthase)

The same reaction in each source database:
- KEGG R11704 (GDP-alpha-D-mannose:2-O-(6-O-acyl-alpha-D-mannosyl)-1-phosphatidyl-1D-myo-inositol 6-alpha-D-mannosyltransferase (configuration-retaining)): GDP-mannose + 2-O-(6-O-Acyl-alpha-D-mannosyl)-1-phosphatidyl-1D-myo-inositol <=> GDP + 2-O-(6-O-Acyl-alpha-D-mannosyl)-6-O-alpha-D-mannosyl-1-phosphatidyl-1D-myo-inositol
